Coformycin (cpd01159) in ModelSEED biochemistry

formula C11H16N4O5, charge 0, mass 285.0; SMILES OC[C@H]1O[C@@H](n2cnc3c2N=CNC[C@H]3O)[C@H](O)[C@@H]1O; InChIKey YOOVTUPUBVHMPG-LODYRLCVSA-N

Synonyms: (8R)-8-hydroxy-3-(beta-D-ribofuranosyl)-3,6,7,8-tetrahydroimidazo[4,5-d][1,3]diazepin-4-ium; coformycin cation

KEGG C01677; MetaCyc COFORMYCIN; ChEBI 57682

Formed in:
- NADPH + 2 H+ => NADP + Coformycin (rxn40831, EC 1.1.1.235)
Consumed in:
- NADP + Coformycin <=> NADPH + H+ + 8-Oxocoformycin (rxn02606, EC 1.1.1.235)